Pathway figure: Simplified pathways for target brain regions after intranasal administration
Paper: Non-invasive intranasal administration route directly to the brain using dendrimer nanoplatforms: An opportunity to develop new CNS drugs. Serge Mignani, et al. Eur J Med Chem. 2021 Jan 1;209:112905-112905. PMC7548078, F2

Caption: Simplified pathways for target brain regions after intranasal administration. Adapted from Ref. [, , ] Three major nose-to-brain drug delivery pathways were highlighted 1) DP-1: major direct pathway trough olfactory nerve and olfactory bulb and then to brain; 2) DP-2: trigeminal nerve pathway (less important pathway); and 3) IDP-3: If the drugs can cross the BBB, they can reach the brain through indirect pathway: Lungs/Gastroinstinal tract (GIT) ⇨ blood ⇨ brain.
